Spermidine biosynthesis in Pyrobaculum neutrophilum (strain DSM 2338 / JCM 9278 / NBRC 100436 / V24Sta) (Thermoproteus neutrophilus)

Class: Amine and polyamine biosynthesis

Sub-pathway: spermidine from putrescine
Step 1 of 1: Polyamine aminopropyltransferase, gene speE (Tneu_0239), UniProt B1YB61, EC 2.5.1.16
  S-adenosyl 3-(methylsulfanyl)propylamine + putrescine = S-methyl-5'-thioadenosine + spermidine + H(+) [RHEA:12721]
  Location: Cytoplasm
  Function: Catalyzes the irreversible transfer of a propylamine group from the amino donor S-adenosylmethioninamine (decarboxy-AdoMet) to putrescine (1,4-diaminobutane) to yield spermidine.
  Evidence for the pathway: by sequence model
